L-tryptophan biosynthesis in Rhodospirillum centenum (strain ATCC 51521 / SW)

Class: Amino-acid biosynthesis

Sub-pathway: L-tryptophan from chorismate
Step 3 of 5: N-(5'-phosphoribosyl)anthranilate isomerase, gene trpF (RC1_3095), UniProt B6IVY6, EC 5.3.1.24
  N-(5-phospho-beta-D-ribosyl)anthranilate = 1-(2-carboxyphenylamino)-1-deoxy-D-ribulose 5-phosphate [RHEA:21540]
  Evidence for the pathway: by sequence model
